Central Metabolism in Homo sapiens
Subsystem of Bordbar2011_TissueSpecific-Hepatocyte_MetabolicNetwork (BioModels MODEL1111070001), a genome-scale metabolic model of Homo sapiens. It holds 2 reactions and 9 genes.

1. Fructose-2,6-bisphosphate 2-phosphatase (FBP26), EC 3.1.3.46
   D-Fructose 2,6-bisphosphate + H2O => D-Fructose 6-phosphate + Phosphate  (cytoplasm)
   Genes: NM_004567.2 or NM_006212.2 or NM_004566.2 or NM_000507.2 or NM_002625.1 or NM_003837.2 or NM_001018053.1

2. HCO3 equilibration reaction, mitochondrial (HCO3Em), EC 4.2.1.1
   CO2 + H2O <=> H+ + Bicarbonate  (mitochondrion)
   Genes: NM_001739.1 or NM_007220.2

Genes: NM_004567.2, NM_006212.2, NM_004566.2, NM_000507.2, NM_002625.1, NM_003837.2, NM_001018053.1, NM_001739.1, NM_007220.2